Data on one enzyme class from the literature (BRENDA)
Natural substrates and products in Homo sapiens: 4'-phosphopantetheine + H2O -> pantetheine + phosphate [Huang 2016]
Substrates and products in Homo sapiens: 2',5'-ADP + H2O -> 2',5'-AMP + phosphate [Huang 2016]; 4-nitrophenyl diphosphate + H2O -> 4-nitrophenyl phosphate + phosphate (highest activity) [Huang 2016]; D-galactose 1'-phosphate + H2O -> D-galactose + phosphate (lowest activity) [Huang 2016]; D-glucose 6'-phosphate + H2O -> D-glucose + phosphate [Huang 2016]; glycine phosphate + H2O -> glycine + phosphate [Huang 2016]
Metals and ions in Homo sapiens: Co2+ (0.5 mM used in assay conditions) [Huang 2016]
Cloning in Homo sapiens: expressed in Escherichia coli [Huang 2016]
Natural substrates and products in Streptantibioticus cattleyicolor: 4'-phosphopantetheine + H2O -> pantetheine + phosphate [Freeman 2008]
Substrates and products in Streptantibioticus cattleyicolor: the enzyme has a markedly reduced cleavage rate for prederivatized 4-phosphopantetheine [Freeman 2008]
Cloning in Streptantibioticus cattleyicolor: expressed in Escherichia coli BL21(DE3) pLysS cells [Freeman 2008]
Purification in Streptantibioticus cattleyicolor: Ni-NTA column chromatography [Freeman 2008]

Enzyme: EC 3.1.3.110: PanK4.
Protein in Homo sapiens: studied in [Huang 2016]
Names used in Homo sapiens: PanK4 [Huang 2016]; pantothenate kinase 4 [Huang 2016]
Protein in Streptantibioticus cattleyicolor: Q83XP6 [Freeman 2008]
Names used in Streptantibioticus cattleyicolor: thnH [Freeman 2008]

References:
[Huang 2016] Huang, L.; Khusnutdinova, A.; Nocek, B.; Brown, G.; Xu, X.; Cui, H.; Petit, P.; Flick, R.; Zallot, R.; Balmant, K.; Ziemak, M.; Shanklin, J.; De Crecy-Lagard, V.; Fiehn, O.; Gregory, J.; Joachimiak, A.; Savchenko, A.; Yakunin, A.; Hanson, A. A family of metal-dependent phosphatases implicated in metabolite damage-control (2016), Nat. Chem. Biol., 12, 621-627.
[Freeman 2008] Freeman, M.; Moshos, K.; Bodner, M.; Li, R.; Townsend, C. Four enzymes define the incorporation of coenzyme A in thienamycin biosynthesis (2008), Proc. Natl. Acad. Sci. USA, 105, 11128-11133.